phosphoglycerate mutase (2,3-diphosphoglycerate-dependent) (EC 5.4.2.11): catalytic mechanism

Phosphoglycerate mutase (EC:5.4.2.11) from vertebrates, platyhelminths, mollusks, annelids, crustaceans, insects, algae, fungi, yeast and some bacteria (particularly Gram-negative) interconverts 2-phosphoglycerate and 3-phosphoglycerate via a transiently phosphorylated active site histidine. This histidine is phosphorylated by a 2,3-diphosphoglyerate cofactor. The enzyme has no requirement for metal ions and also catalyses, slowly, the reactions of EC 5.4.2.4, bisphosphoglycerate mutase.
Reference protein: Phosphoglycerate mutase 1, GPM1 (P00950) of Saccharomyces cerevisiae (strain ATCC 204508 / S288c) (Baker's yeast)
Reaction: 2-phosphonato-D-glycerate(3-) (CHEBI:58289) => 3-phosphonato-D-glycerate(3-) (CHEBI:58272)

Catalytic residues:
- His9 (His8 in PDB 1qhf chain A, CATH 3.40.50.1240): covalent catalysis
- Arg60 (Arg59 in PDB 1qhf chain A, CATH 3.40.50.1240): electrostatic stabiliser
- Glu87 (Glu86 in PDB 1qhf chain A, CATH 3.40.50.1240): proton donor, proton shuttle (general acid/base)
- His182 (His181 in PDB 1qhf chain A, CATH 3.40.50.1240): electrostatic stabiliser

Mechanism proposal 1 (rating 3 of 3): The substrate/cofactor initially binds with its phospho group favorably hydrogen bonded by His8, Arg59. The phosphohistidine intermediate would result from the nucleophilic attack of His8 on the phospho group, with accompanying transfer of a proton from Glu86 to the dephosphorylated product. This proton transfer is likely water-mediated. Formation of the catalytically active, protonated form of Glu86 would be promoted by the proximity of the substrate's phospho group. The phosphohistidine intermediate would be stabilised through hydrogen bonding interactions with Arg59. Dephosphorylation of this intermediate would be ccomplished through a water-mediated nucleophilic attack of the now deprotonated Glu86
Step 1. His8 initiates a nucleophilic attack on the 2,3-BPG cofactor, which eliminates 2-phosphoglycerate, which is protonated via a proton relay through a water molecule and Glu86.
References: Sulphate ions observed in the 2.12 Å structure of a new crystal form of S. cerevisiae phosphoglycerate mutase provide insights into understanding the catalytic mechanism (PMID:10064712); Development of a mutagenesis, expression and purification system for yeast phosphoglycerate mutase. Investigation of the role of active-site His181. (PMID:1386023); Crystal structure of human B-type phosphoglycerate mutase bound with citrate (PMID:15883004); Structure and mechanism of action of a cofactor-dependent phosphoglycerate mutase homolog from Bacillus stearothermophilus with broad specificity phosphatase activity (PMID:11827481); Mechanistic implications for Escherichia coli cofactor-dependent phosphoglycerate mutase based on the high-resolution crystal structure of a vanadate complex (PMID:11884145); Crystal Structure of Human Bisphosphoglycerate Mutase (PMID:15258155); Seeing the Process of Histidine Phosphorylation in Human Bisphosphoglycerate Mutase (PMID:17052986)
